Pathway figure: Epha2 Receptor Blockers Involved in Cerebral Malaria from Taraxacum officinale, Tinospora cordifolia, Rosmarinus officinalis and Ocimum basilicum: A Computational Approach
Paper: Potential Epha2 Receptor Blockers Involved in Cerebral Malaria from Taraxacum officinale, Tinospora cordifolia, Rosmarinus officinalis and Ocimum basilicum: A Computational Approach. Mohd Sayeed Shaikh, et al. Pathogens. 2022 Nov;11(11):1296. PMC9693644, F1
Automatic matches of the figure's words to Homo sapiens gene names (unchecked): ICAM1, UNK, CCL2, TNF, LTA, EPHA2, CDH5
Automatic matches of the figure's words to Mus musculus gene names (unchecked): Unk, Ccl2, Cxcl10, Tnf, Epha2, Cdh5

Caption: EphA2-associated cellular biochemical mechanism of development of CM. (1) iRBCs directed signaling through EPCR, ICAM-1, and UNK receptors lead to endothelial activation. (2) Release of various pro-inflammatory cytokines (LT-α and TNF-α and chemokine (CXCL10 and CCL2). (3) The cytokine LT-α can act on proximal endothelial cells to induce upregulation of the receptor EphA2. (4) TNF-α induces upregulation of ephrin-A1 ligand, which can be cleaved by metalloproteinases and is released into the bloodstream. (5) Chemokines such as CXCL10 and CCL2 recruit circulating immune cells, including CD8+ T cells, to the brain to the site of inflammation. (7) Ephrin-A1 ligand is then adhered to newly recruited CD8+ T cells and considered as ephrin-A1 ligand expressing CD8+ T cells. (7) Upon entry into the brain microvasculature, CD8+ T cells expressing the ephrin-A1 ligand bind to the EphA2 receptor expressed on brain endothelial cells leading to clustering and activation of EphA2. Forward signaling cascades from the EphA2 receptor led to the activation of the NF-κB pathway. (8) This results in various downstream consequences, including disruption of endothelial cell junctions due to both internalization and shedding of different adherents and tight junction protein components. (8) Once brain endothelial cell junctions are disrupted, contents of the vasculature can leak into the brain parenchyma. (9) This leads to vascular leakage, brain edema, and the development of other neurological symptoms associated with P. falciparum infection in CM (Modified diagram of Darling et al. 2020) [].
